Pathway: coenzyme A biosynthesis
Organism: Chlorobium luteolum (strain DSM 273 / BCRC 81028 / 2530) (Pelodictyon luteolum)

Class: Cofactor biosynthesis

Sub-pathway: CoA from (R)-pantothenate
Step 1 of 5: Type III pantothenate kinase, gene coaX (Plut_1408), UniProt Q3B314, EC 2.7.1.33
  (R)-pantothenate + ATP = (R)-4'-phosphopantothenate + ADP + H(+) [RHEA:16373]
  Cofactors: NH4(+), K(+)
  Location: Cytoplasm
  Evidence for the pathway: by sequence model
Step 4 of 5: Phosphopantetheine adenylyltransferase, gene coaD (Plut_1190), UniProt Q3B3M9, EC 2.7.7.3
  (R)-4'-phosphopantetheine + ATP + H(+) = 3'-dephospho-CoA + diphosphate [RHEA:19801]
  Cofactors: Mg(2+)
  Location: Cytoplasm
  Function: Reversibly transfers an adenylyl group from ATP to 4'-phosphopantetheine, yielding dephospho-CoA (dPCoA) and pyrophosphate.
  Evidence for the pathway: by sequence model
Step 5 of 5: Dephospho-CoA kinase, gene coaE (Plut_1222), UniProt Q3B3J7, EC 2.7.1.24
  3'-dephospho-CoA + ATP = ADP + CoA + H(+) [RHEA:18245]
  Location: Cytoplasm
  Function: Catalyzes the phosphorylation of the 3'-hydroxyl group of dephosphocoenzyme A to form coenzyme A.
  Evidence for the pathway: by sequence model
